A compound

## Properties
- Formula: C17H15NO2
- Exact mass: 265.1103
- Mol weight: 265.31

## Classification
- Phytochemical compounds > Alkaloids > Alkaloids derived from tyrosine > Isoquinoline alkaloids

Name of this compound: (-)-Annonaine
KEGG compound C09339
Also called: Anonaine

## Cross-references
- CAS: 1862-41-5
- PubChem: 11530
- ChEBI: 76
- KNApSAcK: C00001807 C00027281
- J-GLOBAL: J14.381B
